One subsystem of iYS1720, a genome-scale metabolic model of Salmonella pan-reactome: 537 reactions and 296 genes (part 4 of 5).

315. O-antigen group O:65 polymerase for a long O antigen chain length (16-35 repeat units)
   25 Cytoplasmic O antigen group O:65 repeat unit on undecaprenyl diphosphate carrier => Periplasmic O antigen group O:65 polysaccharide with a long chain length (25 repeat units) + 24 Undecaprenyl diphosphate  (periplasm)
   Genes: AFW04684_AT1 and WzzB

316. Long O-antigen group O:65 ligase
   Periplasmic O antigen group O:65 polysaccharide with a long chain length (25 repeat units) + Core oligosaccharide lipid A => Periplasmic lipopolysaccharide group O:65 with a long O antigen polysaccharide + H+ + Undecaprenyl diphosphate  (periplasm)
   Genes: RfaL

317. Long O-antigen group O:65 periplasmic translocase via ABC transporter
   Periplasmic lipopolysaccharide group O:65 with a long O antigen polysaccharide [periplasm] => Periplasmic lipopolysaccharide group O:65 with a long O antigen polysaccharide [extracellular space]
   Genes: STM3317 and STM3318 and STM3319 and STM4479 and STM4480

318. Lumped glycosyltransferase reactions group O:60:
   DTDP-3,6-dideoxy-3-formamido-D-galactose + DTDPglucose + GDP-D-mannose + Undecaprenyl diphospho N-acetyl-glucosamine => 2 DTDP + GDP + Cytoplasmic O antigen group O:60 repeat unit on undecaprenyl diphosphate carrier  (cytosol)
   Genes: AFW04858_AT1 or AFW04859_AT1 or AFW04861_AT1

319. O antigen group O:60 flippase
   Cytoplasmic O antigen group O:60 repeat unit on undecaprenyl diphosphate carrier [cytosol] => Cytoplasmic O antigen group O:60 repeat unit on undecaprenyl diphosphate carrier [periplasm]
   Genes: AFW04857_AT1

320. O-antigen group O:60 polymerase yielding a short O antigen length (15 repeat units)
   5 Cytoplasmic O antigen group O:60 repeat unit on undecaprenyl diphosphate carrier => Periplasmic O antigen group O:60 polysaccharide with a short chain length (15 repeat units) + 4 Undecaprenyl diphosphate  (periplasm)
   Genes: AFW04860_AT1 and SRR1753758_07505

321. Short O-antigen polysaccharide consisting of 15 repeat units group O:60 to lipopolysaccharide ligase
   Periplasmic O antigen group O:60 polysaccharide with a short chain length (15 repeat units) + Core oligosaccharide lipid A => Periplasmic lipopolysaccharide group O:60 with a short O antigen polysaccharide + H+ + Undecaprenyl diphosphate  (periplasm)
   Genes: RfaL

322. Lipopolysaccharide with a short O-antigen consisting of 15 repeat units group O:60 lpt translocase via ATP binding cassette
   Periplasmic lipopolysaccharide group O:60 with a short O antigen polysaccharide [periplasm] => Periplasmic lipopolysaccharide group O:60 with a short O antigen polysaccharide [extracellular space]
   Genes: STM3317 and STM3318 and STM3319 and STM4479 and STM4480

323. O-antigen group O:60 polymerase yielding a long O antigen chain length (25 repeat units)
   25 Cytoplasmic O antigen group O:60 repeat unit on undecaprenyl diphosphate carrier => Periplasmic O antigen group O:60 polysaccharide with a long chain length (25 repeat units) + 24 Undecaprenyl diphosphate  (periplasm)
   Genes: AFW04860_AT1 and WzzB

324. Long O-antigen consisting of 25 repeat units group O:60 to lipopolysaccharide ligase
   Periplasmic O antigen group O:60 polysaccharide with a long chain length (25 repeat units) + Core oligosaccharide lipid A => Extracellular lipopolysaccharide group O:60 with a long O antigen polysaccharide + H+ + Undecaprenyl diphosphate  (periplasm)
   Genes: RfaL

325. Lipopolysaccharide with long O-antigen consisting of 25 repeat units group O:60 lpt translocase via ATP binding cassette
   Extracellular lipopolysaccharide group O:60 with a long O antigen polysaccharide [periplasm] => Extracellular lipopolysaccharide group O:60 with a long O antigen polysaccharide [extracellular space]
   Genes: STM3317 and STM3318 and STM3319 and STM4479 and STM4480

326. O-antigen group O:60 polymerase yielding a very long O antigen chain length (100 repeat units)
   100 Cytoplasmic O antigen group O:60 repeat unit on undecaprenyl diphosphate carrier => Periplasmic O antigen group O:60 polysaccharide with a very long chain length (100 repeat units) + 99 Undecaprenyl diphosphate  (periplasm)
   Genes: AFW04860_AT1 and FepE

327. Very long O-antigen consisting of 100 repeat units group O:60 to lipopolysaccharide ligase
   Periplasmic O antigen group O:60 polysaccharide with a very long chain length (100 repeat units) + Core oligosaccharide lipid A => Extracellular lipopolysaccharide group O:60 with a very long O antigen polysaccharide + H+ + Undecaprenyl diphosphate  (periplasm)
   Genes: RfaL

328. Lipopolysaccharide with very long O-antigen consisting of 100 repeat units group O:60 lpt translocase via ATP binding cassette
   Extracellular lipopolysaccharide group O:60 with a very long O antigen polysaccharide [periplasm] => Extracellular lipopolysaccharide group O:60 with a very long O antigen polysaccharide [extracellular space]
   Genes: STM3317 and STM3318 and STM3319 and STM4479 and STM4480

329. Mannosyltransferase gal(a1-3)man
   GDP-D-mannose + Undecaprenyl-diphosphate-galactose => GDP + Cytoplasmic O antigen group O:8 partial repeat unit (1) on undecaprenyl diphosphate carrier  (cytosol)
   Genes: WbaZ

330. Mannosyltransferase man(a1-2)man
   GDP-D-mannose + Cytoplasmic O antigen group O:8 partial repeat unit (1) on undecaprenyl diphosphate carrier => GDP + Cytoplasmic O antigen group O:8 partial repeat unit (2) on undecaprenyl diphosphate carrier  (cytosol)
   Genes: WbaW

331. Rhamnosyltransferase man(b1-2)rmn
   DTDP-L-rhamnose + Cytoplasmic O antigen group O:8 partial repeat unit (2) on undecaprenyl diphosphate carrier => DTDP + Cytoplasmic O antigen group O:8 partial repeat unit (3) on undecaprenyl diphosphate carrier  (cytosol)
   Genes: WbaQ

332. Rhamnose O acetylase
   Acetyl-CoA + Cytoplasmic O antigen group O:8 partial repeat unit (3) on undecaprenyl diphosphate carrier => CoA + H+ + Cytoplasmic O antigen group O:8 partial repeat unit (4) on undecaprenyl diphosphate carrier  (cytosol)
   Genes: WbaL

333. Mannosyltransferase rmn(a1-4)man
   GDP-D-mannose + Cytoplasmic O antigen group O:2 partial repeat unit (1) on undecaprenyl diphosphate carrier => GDP + H+ + Periplasmic O antigen group O:1 3 19 repeat unit on undecaprenyl diphosphate carrier  (cytosol)
   Genes: RfbU

334. O acetyltransferase
   Acetyl-CoA + Periplasmic O antigen group O:1 3 19 repeat unit on undecaprenyl diphosphate carrier => CoA + Periplasmic O antigen group O:3 10 repeat unit on undecaprenyl diphosphate carrier  (cytosol)
   Genes: WbaK

335. O antigen group O:3 10 flippase
   Periplasmic O antigen group O:3 10 repeat unit on undecaprenyl diphosphate carrier [cytosol] => Periplasmic O antigen group O:3 10 repeat unit on undecaprenyl diphosphate carrier [periplasm]
   Genes: Wzx

336. O-antigen group O:3 10 polymerase yielding a long O antigen chain length (25 repeat units)
   25 Periplasmic O antigen group O:3 10 repeat unit on undecaprenyl diphosphate carrier => Periplasmic O antigen group O:3 10 polysaccharide with a long chain length (25 repeat units) + 24 Undecaprenyl diphosphate  (periplasm)
   Genes: Wzy and WzzB

337. Long O-antigen consisting of 25 repeat units group O:3 10 to lipopolysaccharide ligase
   Periplasmic O antigen group O:3 10 polysaccharide with a long chain length (25 repeat units) + Core oligosaccharide lipid A => Periplasmic lipopolysaccharide group O:3 10 with a long O antigen polysaccharide + H+ + Undecaprenyl diphosphate  (periplasm)
   Genes: RfaL

338. Lipopolysaccharide with long O-antigen consisting of 25 repeat units group O:3 10 lpt translocase via ATP binding cassette
   Periplasmic lipopolysaccharide group O:3 10 with a long O antigen polysaccharide [periplasm] => Periplasmic lipopolysaccharide group O:3 10 with a long O antigen polysaccharide [extracellular space]
   Genes: STM3317 and STM3318 and STM3319 and STM4479 and STM4480

339. O-antigen group O:3 10 polymerase yielding a short O antigen length (15 repeat units)
   5 Periplasmic O antigen group O:3 10 repeat unit on undecaprenyl diphosphate carrier => Periplasmic O antigen group O:3 10 polysaccharide with a short chain length (15 repeat units) + 4 Undecaprenyl diphosphate  (periplasm)
   Genes: Wzy and SRR1753758_07505

340. Short O-antigen polysaccharide consisting of 15 repeat units group O:3 10 to lipopolysaccharide ligase
   Periplasmic O antigen group O:3 10 polysaccharide with a short chain length (15 repeat units) + Core oligosaccharide lipid A => Periplasmic lipopolysaccharide group O:3 10 with a short O antigen polysaccharide + H+ + Undecaprenyl diphosphate  (periplasm)
   Genes: RfaL

341. Lipopolysaccharide with a short O-antigen consisting of 15 repeat units group O:3 10 lpt translocase via ATP binding cassette
   Periplasmic lipopolysaccharide group O:3 10 with a short O antigen polysaccharide [periplasm] => Periplasmic lipopolysaccharide group O:3 10 with a short O antigen polysaccharide [extracellular space]
   Genes: STM3317 and STM3318 and STM3319 and STM4479 and STM4480

342. O-antigen group O:3 10 polymerase yielding a very long O antigen chain length (100 repeat units)
   100 Periplasmic O antigen group O:3 10 repeat unit on undecaprenyl diphosphate carrier => Periplasmic O antigen group O:3 10 polysaccharide with a very long chain length (100 repeat units) + 99 Undecaprenyl diphosphate  (periplasm)
   Genes: Wzy and FepE

343. Very long O-antigen consisting of 100 repeat units group O:3 10 to lipopolysaccharide ligase
   Periplasmic O antigen group O:3 10 polysaccharide with a very long chain length (100 repeat units) + Core oligosaccharide lipid A => Extracellular lipopolysaccharide group O:3 10 with a very long O antigen polysaccharide + H+ + Undecaprenyl diphosphate  (periplasm)
   Genes: RfaL

344. Lipopolysaccharide with very long O-antigen consisting of 100 repeat units group O:3 10 lpt translocase via ATP binding cassette
   Extracellular lipopolysaccharide group O:3 10 with a very long O antigen polysaccharide [periplasm] => Extracellular lipopolysaccharide group O:3 10 with a very long O antigen polysaccharide [extracellular space]
   Genes: STM3317 and STM3318 and STM3319 and STM4479 and STM4480

345. O-antigen group O:17 polymerase yielding a very long O antigen chain length (100 repeat units)
   100 Periplasmic O antigen group O:3 10 repeat unit on undecaprenyl diphosphate carrier => Periplasmic O antigen group O:17 polysaccharide with a very long chain length (100 repeat units) + 99 Undecaprenyl diphosphate  (periplasm)
   Genes: ABL63455_AT1 and FepE

346. Very long O-antigen consisting of 100 repeat units group O:17 to lipopolysaccharide ligase
   Periplasmic O antigen group O:17 polysaccharide with a very long chain length (100 repeat units) + Core oligosaccharide lipid A => Extracellular lipopolysaccharide group O:17 with a very long O antigen polysaccharide + H+ + Undecaprenyl diphosphate  (periplasm)
   Genes: RfaL

347. Lipopolysaccharide with very long O-antigen consisting of 100 repeat units group O:17 lpt translocase via ATP binding cassette
   Extracellular lipopolysaccharide group O:17 with a very long O antigen polysaccharide [periplasm] => Extracellular lipopolysaccharide group O:17 with a very long O antigen polysaccharide [extracellular space]
   Genes: STM3317 and STM3318 and STM3319 and STM4479 and STM4480

348. O-antigen group O:17 polymerase yielding a short O antigen length (15 repeat units)
   5 Periplasmic O antigen group O:3 10 repeat unit on undecaprenyl diphosphate carrier => Periplasmic O antigen group O:17 polysaccharide with a short chain length (15 repeat units) + 4 Undecaprenyl diphosphate  (periplasm)
   Genes: ABL63455_AT1 and SRR1753758_07505

349. Short O-antigen polysaccharide consisting of 15 repeat units group O:17 to lipopolysaccharide ligase
   Periplasmic O antigen group O:17 polysaccharide with a short chain length (15 repeat units) + Core oligosaccharide lipid A => Extracellular lipopolysaccharide group O:17 with a short O antigen polysaccharide + H+ + Undecaprenyl diphosphate  (periplasm)
   Genes: RfaL

350. Lipopolysaccharide with a short O-antigen consisting of 15 repeat units group O:17 lpt translocase via ATP binding cassette
   Extracellular lipopolysaccharide group O:17 with a short O antigen polysaccharide [periplasm] => Extracellular lipopolysaccharide group O:17 with a short O antigen polysaccharide [extracellular space]
   Genes: STM3317 and STM3318 and STM3319 and STM4479 and STM4480

351. O-antigen group O:17 polymerase yielding a long O antigen chain length (25 repeat units)
   25 Periplasmic O antigen group O:3 10 repeat unit on undecaprenyl diphosphate carrier => Periplasmic O antigen group O:17 polysaccharide with a long chain length (25 repeat units) + 24 Undecaprenyl diphosphate  (periplasm)
   Genes: ABL63455_AT1 and WzzB

352. Long O-antigen consisting of 25 repeat units group O:17 to lipopolysaccharide ligase
   Periplasmic O antigen group O:17 polysaccharide with a long chain length (25 repeat units) + Core oligosaccharide lipid A => Periplasmic lipopolysaccharide group O:17 with a long O antigen polysaccharide + H+ + Undecaprenyl diphosphate  (periplasm)
   Genes: RfaL

353. Lipopolysaccharide with long O-antigen consisting of 25 repeat units group O:17 lpt translocase via ATP binding cassette
   Periplasmic lipopolysaccharide group O:17 with a long O antigen polysaccharide [periplasm] => Periplasmic lipopolysaccharide group O:17 with a long O antigen polysaccharide [extracellular space]
   Genes: STM3317 and STM3318 and STM3319 and STM4479 and STM4480

354. OA1_3_19F
   Periplasmic O antigen group O:1 3 19 repeat unit on undecaprenyl diphosphate carrier [cytosol] => Periplasmic O antigen group O:1 3 19 repeat unit on undecaprenyl diphosphate carrier [periplasm]
   Genes: fig_28150_19_peg_4233

355. O-antigen group O:1 3 19 polymerase yielding a short O antigen length (15 repeat units)
   5 Periplasmic O antigen group O:1 3 19 repeat unit on undecaprenyl diphosphate carrier => Periplasmic O antigen group O:1 3 19 polysaccharide with a short chain length (15 repeat units) + 4 Undecaprenyl diphosphate  (periplasm)
   Genes: fig_28150_19_peg_4232 and SRR1753758_07505

356. Short O-antigen polysaccharide consisting of 15 repeat units group O:1 3 19 to lipopolysaccharide ligase
   Periplasmic O antigen group O:1 3 19 polysaccharide with a short chain length (15 repeat units) + Core oligosaccharide lipid A => Periplasmic lipopolysaccharide group O:1 3 19 with a short O antigen polysaccharide + H+ + Undecaprenyl diphosphate  (periplasm)
   Genes: RfaL

357. Lipopolysaccharide with a short O-antigen consisting of 15 repeat units group O:1 3 19 lpt translocase via ATP binding cassette
   Periplasmic lipopolysaccharide group O:1 3 19 with a short O antigen polysaccharide [periplasm] => Periplasmic lipopolysaccharide group O:1 3 19 with a short O antigen polysaccharide [extracellular space]
   Genes: STM3317 and STM3318 and STM3319 and STM4479 and STM4480

358. O-antigen group O:1 3 19 polymerase yielding a very long O antigen chain length (100 repeat units)
   100 Periplasmic O antigen group O:1 3 19 repeat unit on undecaprenyl diphosphate carrier => Periplasmic O antigen group O:1 3 19 polysaccharide with a very long chain length (100 repeat units) + 99 Undecaprenyl diphosphate  (periplasm)
   Genes: fig_28150_19_peg_4232 and FepE

359. Very long O-antigen consisting of 100 repeat units group O:1 3 19 to lipopolysaccharide ligase
   Periplasmic O antigen group O:1 3 19 polysaccharide with a very long chain length (100 repeat units) + Core oligosaccharide lipid A => Periplasmic lipopolysaccharide group O:1 3 19 with a very long O antigen polysaccharide + H+ + Undecaprenyl diphosphate  (periplasm)
   Genes: RfaL

360. Lipopolysaccharide with very long O-antigen consisting of 100 repeat units group O:1 3 19 lpt translocase via ATP binding cassette
   Periplasmic lipopolysaccharide group O:1 3 19 with a very long O antigen polysaccharide [periplasm] => Periplasmic lipopolysaccharide group O:1 3 19 with a very long O antigen polysaccharide [extracellular space]
   Genes: STM3317 and STM3318 and STM3319 and STM4479 and STM4480

361. O-antigen group O:1 3 19 polymerase yielding a long O antigen chain length (25 repeat units)
   25 Periplasmic O antigen group O:1 3 19 repeat unit on undecaprenyl diphosphate carrier => Periplasmic O antigen group O:1 3 19 polysaccharide with a long chain length (25 repeat units) + 24 Undecaprenyl diphosphate  (periplasm)
   Genes: fig_28150_19_peg_4232 and WzzB

362. Long O-antigen consisting of 25 repeat units group O:1 3 19 to lipopolysaccharide ligase
   Periplasmic O antigen group O:1 3 19 polysaccharide with a long chain length (25 repeat units) + Core oligosaccharide lipid A => Extracellular lipopolysaccharide group O:1 3 19 with a long O antigen polysaccharide + H+ + Undecaprenyl diphosphate  (periplasm)
   Genes: RfaL

363. Lipopolysaccharide with long O-antigen consisting of 25 repeat units group O:1 3 19 lpt translocase via ATP binding cassette
   Extracellular lipopolysaccharide group O:1 3 19 with a long O antigen polysaccharide [periplasm] => Extracellular lipopolysaccharide group O:1 3 19 with a long O antigen polysaccharide [extracellular space]
   Genes: STM3317 and STM3318 and STM3319 and STM4479 and STM4480

364. Lumped glycosyltransferase reactions group O:11: mannosyltransferase, rhamnosyltransferase, galactosyltransferase
   DTDP-L-rhamnose + GDP-D-mannose + UDPgalactose + Undecaprenyl diphospho N-acetyl-glucosamine => DTDP + GDP + Periplasmic O antigen group O:11 repeat unit on undecaprenyl diphosphate carrier + UDP  (cytosol)
   Genes: AFW04819_AT1 or AFW04821_AT1 or AFW04822_AT1

365. O antigen group O:11 flippase
   Periplasmic O antigen group O:11 repeat unit on undecaprenyl diphosphate carrier [cytosol] => Periplasmic O antigen group O:11 repeat unit on undecaprenyl diphosphate carrier [periplasm]
   Genes: AFW04825_AT1

366. O-antigen group O:11 polymerase yielding a short O antigen length (15 repeat units)
   5 Periplasmic O antigen group O:11 repeat unit on undecaprenyl diphosphate carrier => Periplasmic O antigen group O:11 polysaccharide with a short chain length (15 repeat units) + 4 Undecaprenyl diphosphate  (periplasm)
   Genes: AFW04820_AT1 and SRR1753758_07505

367. Short O-antigen polysaccharide consisting of 15 repeat units group O:11 to lipopolysaccharide ligase
   Periplasmic O antigen group O:11 polysaccharide with a short chain length (15 repeat units) + Core oligosaccharide lipid A => Periplasmic lipopolysaccharide group O:11 with a short O antigen polysaccharide + H+ + Undecaprenyl diphosphate  (periplasm)
   Genes: RfaL

368. Lipopolysaccharide with a short O-antigen consisting of 15 repeat units group O:11 lpt translocase via ATP binding cassette
   Periplasmic lipopolysaccharide group O:11 with a short O antigen polysaccharide [periplasm] => Periplasmic lipopolysaccharide group O:11 with a short O antigen polysaccharide [extracellular space]
   Genes: STM3317 and STM3318 and STM3319 and STM4479 and STM4480

369. O-antigen group O:11 polymerase yielding a long O antigen chain length (25 repeat units)
   25 Periplasmic O antigen group O:11 repeat unit on undecaprenyl diphosphate carrier => Periplasmic O antigen group O:11 polysaccharide with a long chain length (25 repeat units) + 24 Undecaprenyl diphosphate  (periplasm)
   Genes: AFW04820_AT1 and WzzB

370. Long O-antigen consisting of 25 repeat units group O:11 to lipopolysaccharide ligase
   Periplasmic O antigen group O:11 polysaccharide with a long chain length (25 repeat units) + Core oligosaccharide lipid A => Periplasmic lipopolysaccharide group O:11 with a long O antigen polysaccharide + H+ + Undecaprenyl diphosphate  (periplasm)
   Genes: RfaL

371. Lipopolysaccharide with long O-antigen consisting of 25 repeat units group O:11 lpt translocase via ATP binding cassette
   Periplasmic lipopolysaccharide group O:11 with a long O antigen polysaccharide [periplasm] => Periplasmic lipopolysaccharide group O:11 with a long O antigen polysaccharide [extracellular space]
   Genes: STM3317 and STM3318 and STM3319 and STM4479 and STM4480

372. O-antigen group O:11 polymerase yielding a very long O antigen chain length (100 repeat units)
   100 Periplasmic O antigen group O:11 repeat unit on undecaprenyl diphosphate carrier => Periplasmic O antigen group O:11 polysaccharide with a very long chain length (100 repeat units) + 99 Undecaprenyl diphosphate  (periplasm)
   Genes: AFW04820_AT1 and FepE

373. Very long O-antigen consisting of 100 repeat units group O:11 to lipopolysaccharide ligase
   Periplasmic O antigen group O:11 polysaccharide with a very long chain length (100 repeat units) + Core oligosaccharide lipid A => Extracellular lipopolysaccharide group O:11 with a very long O antigen polysaccharide + H+ + Undecaprenyl diphosphate  (periplasm)
   Genes: RfaL

374. Lipopolysaccharide with very long O-antigen consisting of 100 repeat units group O:11 lpt translocase via ATP binding cassette
   Extracellular lipopolysaccharide group O:11 with a very long O antigen polysaccharide [periplasm] => Extracellular lipopolysaccharide group O:11 with a very long O antigen polysaccharide [extracellular space]
   Genes: STM3317 and STM3318 and STM3319 and STM4479 and STM4480

375. Lumped glycosyltransferase reactions group O:6 14: mannosyltransferase, rhamnosyltransferase, galactosyltransferase
   3 GDP-D-mannose + Undecaprenyl diphospho N-acetyl-glucosamine => 3 GDP + Periplasmic O antigen group O:6 14 repeat unit on undecaprenyl diphosphate carrier  (cytosol)
   Genes: AAQ91203_AT1 or AAQ91204_AT1

376. O antigen group O:6 14 flippase
   Periplasmic O antigen group O:6 14 repeat unit on undecaprenyl diphosphate carrier [cytosol] => Periplasmic O antigen group O:6 14 repeat unit on undecaprenyl diphosphate carrier [periplasm]
   Genes: AAQ91208_AT1

377. O-antigen group O:6 14 polymerase yielding a very long O antigen chain length (100 repeat units)
   100 Periplasmic O antigen group O:6 14 repeat unit on undecaprenyl diphosphate carrier => Periplasmic O antigen group O:6 14 polysaccharide with a very long chain length (100 repeat units) + 99 Undecaprenyl diphosphate  (periplasm)
   Genes: AAQ91207_AT1 and FepE

378. Very long O-antigen consisting of 100 repeat units group O:6 14 to lipopolysaccharide ligase
   Periplasmic O antigen group O:6 14 polysaccharide with a very long chain length (100 repeat units) + Core oligosaccharide lipid A => Periplasmic lipopolysaccharide group O:6 14 with a very long O antigen polysaccharide + H+ + Undecaprenyl diphosphate  (periplasm)
   Genes: RfaL

379. Lipopolysaccharide with very long O-antigen consisting of 100 repeat units group O:6 14 lpt translocase via ATP binding cassette
   Periplasmic lipopolysaccharide group O:6 14 with a very long O antigen polysaccharide [periplasm] => Periplasmic lipopolysaccharide group O:6 14 with a very long O antigen polysaccharide [extracellular space]
   Genes: STM3317 and STM3318 and STM3319 and STM4479 and STM4480

380. O-antigen group O:6 14 polymerase yielding a short O antigen length (15 repeat units)
   5 Periplasmic O antigen group O:6 14 repeat unit on undecaprenyl diphosphate carrier => Periplasmic O antigen group O:6 14 polysaccharide with a short chain length (15 repeat units) + 4 Undecaprenyl diphosphate  (periplasm)
   Genes: AAQ91207_AT1 and SRR1753758_07505

381. Short O-antigen polysaccharide consisting of 15 repeat units group O:6 14 to lipopolysaccharide ligase
   Periplasmic O antigen group O:6 14 polysaccharide with a short chain length (15 repeat units) + Core oligosaccharide lipid A => Periplasmic lipopolysaccharide group O:6 14 with a short O antigen polysaccharide + H+ + Undecaprenyl diphosphate  (periplasm)
   Genes: RfaL

382. Lipopolysaccharide with a short O-antigen consisting of 15 repeat units group O:6 14 lpt translocase via ATP binding cassette
   Periplasmic lipopolysaccharide group O:6 14 with a short O antigen polysaccharide [periplasm] => Periplasmic lipopolysaccharide group O:6 14 with a short O antigen polysaccharide [extracellular space]
   Genes: STM3317 and STM3318 and STM3319 and STM4479 and STM4480

383. O-antigen group O:6 14 polymerase yielding a long O antigen chain length (25 repeat units)
   25 Periplasmic O antigen group O:6 14 repeat unit on undecaprenyl diphosphate carrier => Periplasmic O antigen group O:6 14 polysaccharide with a long chain length (25 repeat units) + 24 Undecaprenyl diphosphate  (periplasm)
   Genes: AAQ91207_AT1 and WzzB

384. Long O-antigen consisting of 25 repeat units group O:6 14 to lipopolysaccharide ligase
   Periplasmic O antigen group O:6 14 polysaccharide with a long chain length (25 repeat units) + Core oligosaccharide lipid A => Extracellular lipopolysaccharide group O:6 14 with a long O antigen polysaccharide + H+ + Undecaprenyl diphosphate  (periplasm)
   Genes: RfaL

385. Lipopolysaccharide with long O-antigen consisting of 25 repeat units group O:6 14 lpt translocase via ATP binding cassette
   Extracellular lipopolysaccharide group O:6 14 with a long O antigen polysaccharide [periplasm] => Extracellular lipopolysaccharide group O:6 14 with a long O antigen polysaccharide [extracellular space]
   Genes: STM3317 and STM3318 and STM3319 and STM4479 and STM4480

386. Lumped glycosyltransferase reactions group O:41: rhamnosyltransferase, galactosyltransferase, acetyl-galactosyltransferase
   DTDPglucose + GDP-D-mannose + UDP-N-acetyl-beta-L-quinovosamine + Undecaprenyl diphospho N-acetyl-glucosamine => DTDP + GDP + Periplasmic O antigen group O:41 polysaccharide with a short chain length (15 repeat units) + UDP  (cytosol)
   Genes: ACJ26810_AT1 or ACJ26815_AT1 or ACJ26819_AT1

387. O antigen group O:41 flippase
   Periplasmic O antigen group O:41 polysaccharide with a short chain length (15 repeat units) [cytosol] => Periplasmic O antigen group O:41 polysaccharide with a short chain length (15 repeat units) [periplasm]
   Genes: ACJ26813_AT1

388. O-antigen group O:41 polymerase yielding a very long O antigen chain length (100 repeat units)
   100 Periplasmic O antigen group O:41 polysaccharide with a short chain length (15 repeat units) => Periplasmic lipopolysaccharide group O:41 with a short O antigen polysaccharide + 99 Undecaprenyl diphosphate  (periplasm)
   Genes: ACJ26814_AT1 and FepE

389. Very long O-antigen consisting of 100 repeat units group O:41 to lipopolysaccharide ligase
   Periplasmic lipopolysaccharide group O:41 with a short O antigen polysaccharide + Core oligosaccharide lipid A => Extracellular lipopolysaccharide group O:41 with very long O antigen + H+ + Undecaprenyl diphosphate  (periplasm)
   Genes: RfaL

390. Lipopolysaccharide with very long O-antigen consisting of 100 repeat units group O:41 lpt translocase via ATP binding cassette
   Extracellular lipopolysaccharide group O:41 with very long O antigen [periplasm] => Extracellular lipopolysaccharide group O:41 with very long O antigen [extracellular space]
   Genes: STM3317 and STM3318 and STM3319 and STM4479 and STM4480

391. O-antigen group O:41 polymerase yielding a long O antigen chain length (25 repeat units)
   25 Periplasmic O antigen group O:41 polysaccharide with a short chain length (15 repeat units) => Periplasmic O antigen group O:41 polysaccharide with a very long chain length (100 repeat units) + 24 Undecaprenyl diphosphate  (periplasm)
   Genes: ACJ26814_AT1 and WzzB

392. Long O-antigen consisting of 25 repeat units group O:41 to lipopolysaccharide ligase
   Periplasmic O antigen group O:41 polysaccharide with a very long chain length (100 repeat units) + Core oligosaccharide lipid A => Periplasmic lipopolysaccharide group O:41 with a very long O antigen polysaccharide + H+ + Undecaprenyl diphosphate  (periplasm)
   Genes: RfaL

393. Lipopolysaccharide with long O-antigen consisting of 25 repeat units group O:41 lpt translocase via ATP binding cassette
   Periplasmic lipopolysaccharide group O:41 with a very long O antigen polysaccharide [periplasm] => Periplasmic lipopolysaccharide group O:41 with a very long O antigen polysaccharide [extracellular space]
   Genes: STM3317 and STM3318 and STM3319 and STM4479 and STM4480

394. O-antigen group O:41 polymerase yielding a short O antigen length (15 repeat units)
   5 Periplasmic O antigen group O:41 polysaccharide with a short chain length (15 repeat units) => Periplasmic O antigen group O:41 polysaccharide with a long chain length (25 repeat units) + 4 Undecaprenyl diphosphate  (periplasm)
   Genes: ACJ26814_AT1 and SRR1753758_07505

395. Short O-antigen polysaccharide consisting of 15 repeat units group O:41 to lipopolysaccharide ligase
   Periplasmic O antigen group O:41 polysaccharide with a long chain length (25 repeat units) + Core oligosaccharide lipid A => Periplasmic lipopolysaccharide group O:41 with a long O antigen polysaccharide + H+ + Undecaprenyl diphosphate  (periplasm)
   Genes: RfaL

396. Lipopolysaccharide with a short O-antigen consisting of 15 repeat units group O:41 lpt translocase via ATP binding cassette
   Periplasmic lipopolysaccharide group O:41 with a long O antigen polysaccharide [periplasm] => Periplasmic lipopolysaccharide group O:41 with a long O antigen polysaccharide [extracellular space]
   Genes: STM3317 and STM3318 and STM3319 and STM4479 and STM4480

397. Mannosyltransferase rmn(a1-4)man
   GDP-D-mannose + Cytoplasmic O antigen group O:2 partial repeat unit (1) on undecaprenyl diphosphate carrier => GDP + H+ + Periplasmic O antigen group O:1 3 19 repeat unit on undecaprenyl diphosphate carrier  (cytosol)
   Genes: WbaO or WbaU

398. GDP-mannose mannosyl hydrolase
   GDP-D-mannose + H2O <=> GDP + H+ + D-Mannose  (cytosol)
   Genes: AFW04797_AT1 or AFW04700_AT1 or Gmm

399. UDP-N-acetyl-D-glucosamine 6-dehydrogenase
   H2O + 2 NAD+ + UDP-N-acetyl-D-glucosamine <=> 3 H+ + 2 NADH + UDP-2-acetamido-2-deoxy-alpha-D-glucuronate  (cytosol)
   Genes: BAA03192_AT1

400. UDP-GlcNAcA 4-epimerase
   UDP-2-acetamido-2-deoxy-alpha-D-glucuronate <=> UDP-N-acetylgalactosaminuronate  (cytosol)
   Genes: BAA03193_AT1

401. DTDP-3-amino-3,6-dideoxy-alpha-D-galactopyranose 3-N-acetyltransferase
   Acetyl-CoA + DTDP-3-amino-3,6-dideoxy-alpha-D-galactopyranose => CoA + DTDP-3-acetamido-alpha-D-fucose + H+  (cytosol)
   Genes: QdtC or AFW04731_AT1 or ADI77023_AT1 or AFW04692_AT1

402. O antigen group O:55 repeat unit synthesis by glycosyltransferase reactions (lumped)
   DTDP-3-acetamido-alpha-D-fucose + UDP-N-acetyl-D-galactosamine + 2 UDPglucose + Undecaprenyl diphospho N-acetyl-glucosamine => DTDP + Cytoplasmic O antigen group O:55 repeat unit on undecaprenyl diphosphate carrier + 3 UDP  (cytosol)
   Genes: fig_1243602_3_peg_1907 and fig_1243602_3_peg_1908 and fig_1243602_3_peg_1910 and fig_1243602_3_peg_188

403. UDP-N-acetylglucosamine 4-epimerase, EC 5.1.3.7, 5.1.3.2
   UDP-N-acetyl-D-glucosamine <=> UDP-N-acetyl-D-galactosamine  (cytosol)
   Genes: AFW04780_AT1 or ADC54986_AT1 or AFW04745_AT1 or AFW04704_AT1 or Gne or ABP35570_AT1 or AFW04842_AT1 or AFW04894_AT1 or fig_1243604_3_peg_717

404. UDP-N-acetyl-alpha-D-glucosaminouronate C4-epimerase
   H2O + 2 NAD+ + UDP-N-acetyl-D-galactosamine => 3 H+ + 2 NADH + UDP-N-acetyl-alpha-D-galactosaminouronate  (cytosol)
   Genes: AFW04779_AT1

405. Lumped glycosyltransferase reactions group O:62: N-acetyl-alpha-D-galactosaminouronate transferase, rhamnosyltransferase
   3 DTDP-L-rhamnose + UDP-N-acetyl-alpha-D-galactosaminouronate + Undecaprenyl diphospho N-acetyl-glucosamine => 3 DTDP + Periplasmic O antigen group O:62 repeat unit on undecaprenyl diphosphate carrier + UDP  (cytosol)
   Genes: AFW04784_AT1 or AFW04786_AT1 or AFW04783_AT1

406. O antigen flippase
   Periplasmic O antigen group O:62 repeat unit on undecaprenyl diphosphate carrier [cytosol] => Periplasmic O antigen group O:62 repeat unit on undecaprenyl diphosphate carrier [periplasm]
   Genes: AFW04781_AT1

407. O antigen group O:62 flippase
   5 Periplasmic O antigen group O:62 repeat unit on undecaprenyl diphosphate carrier => Periplasmic O antigen group O:62 polysaccharide with a short chain length (15 repeat units) + 4 Undecaprenyl diphosphate  (periplasm)
   Genes: AFW04785_AT1 and SRR1753758_07505

408. Short O-antigen polysaccharide consisting of 15 repeat units group O:62 to lipopolysaccharide ligase
   Periplasmic O antigen group O:62 polysaccharide with a short chain length (15 repeat units) + Core oligosaccharide lipid A => Periplasmic lipopolysaccharide group O:62 with a short O antigen polysaccharide + H+ + Undecaprenyl diphosphate  (periplasm)
   Genes: RfaL

409. Lipopolysaccharide with a short O-antigen consisting of 15 repeat units group O:62 lpt translocase via ATP binding cassette
   Periplasmic lipopolysaccharide group O:62 with a short O antigen polysaccharide [periplasm] => Periplasmic lipopolysaccharide group O:62 with a short O antigen polysaccharide [extracellular space]
   Genes: STM3317 and STM3318 and STM3319 and STM4479 and STM4480

410. O-antigen group O:62 polymerase yielding a very long O antigen chain length (100 repeat units)
   100 Periplasmic O antigen group O:62 repeat unit on undecaprenyl diphosphate carrier => Periplasmic O antigen group O:62 polysaccharide with a very long chain length (100 repeat units) + 99 Undecaprenyl diphosphate  (periplasm)
   Genes: AFW04785_AT1 and FepE

411. Very long O-antigen consisting of 100 repeat units group O:62 to lipopolysaccharide ligase
   Periplasmic O antigen group O:62 polysaccharide with a very long chain length (100 repeat units) + Core oligosaccharide lipid A => Periplasmic lipopolysaccharide group O:62 with a very long O antigen polysaccharide + H+ + Undecaprenyl diphosphate  (periplasm)
   Genes: RfaL

412. Lipopolysaccharide with very long O-antigen consisting of 100 repeat units group O:62 lpt translocase via ATP binding cassette
   Periplasmic lipopolysaccharide group O:62 with a very long O antigen polysaccharide [periplasm] => Periplasmic lipopolysaccharide group O:62 with a very long O antigen polysaccharide [extracellular space]
   Genes: STM3317 and STM3318 and STM3319 and STM4479 and STM4480

413. O-antigen group O:62 polymerase yielding a long O antigen chain length (25 repeat units)
   25 Periplasmic O antigen group O:62 repeat unit on undecaprenyl diphosphate carrier => Periplasmic O antigen group O:62 polysaccharide with a long chain length (25 repeat units) + 24 Undecaprenyl diphosphate  (periplasm)
   Genes: AFW04785_AT1 and WzzB

414. Long O-antigen consisting of 25 repeat units group O:62 to lipopolysaccharide ligase
   Periplasmic O antigen group O:62 polysaccharide with a long chain length (25 repeat units) + Core oligosaccharide lipid A => Extracellular lipopolysaccharide group O:62 with a long O antigen polysaccharide + H+ + Undecaprenyl diphosphate  (periplasm)
   Genes: RfaL

415. Lipopolysaccharide with long O-antigen consisting of 25 repeat units group O:62 lpt translocase via ATP binding cassette
   Extracellular lipopolysaccharide group O:62 with a long O antigen polysaccharide [periplasm] => Extracellular lipopolysaccharide group O:62 with a long O antigen polysaccharide [extracellular space]
   Genes: STM3317 and STM3318 and STM3319 and STM4479 and STM4480

416. UDP-N-acetyl-alpha-D-glucosaminouronate C4-epimerase
   H2O + 2 NAD+ + UDP-N-acetyl-D-galactosamine <=> 3 H+ + 2 NADH + UDP-N-acetyl-alpha-D-galactosaminouronate  (cytosol)
   Genes: BAA03192_AT1

417. Lumped glycosyltransferase reactions group O:53: rhamnosyltransferase, galactosyltransferase, acetyl-galactosyltransferase
   DTDP-L-rhamnose + UDP-N-acetyl-D-galactosamine + UDPgalactose + Undecaprenyl diphospho N-acetyl-glucosamine => DTDP + Periplasmic O antigen group O:53 polysaccharide with a short chain length (15 repeat units) + 2 UDP  (cytosol)
   Genes: AFW04838_AT1 or AFW04839_AT1 or AFW04841_AT1

418. O antigen group O:53 flippase
   Periplasmic O antigen group O:53 polysaccharide with a short chain length (15 repeat units) [cytosol] => Periplasmic O antigen group O:53 polysaccharide with a short chain length (15 repeat units) [periplasm]
   Genes: AFW04835_AT1

419. O-antigen group O:53 polymerase yielding a long O antigen chain length (25 repeat units)
   25 Periplasmic O antigen group O:53 polysaccharide with a short chain length (15 repeat units) => Periplasmic O antigen group O:53 polysaccharide with a very long chain length (100 repeat units) + 24 Undecaprenyl diphosphate  (periplasm)
   Genes: BAA03193_AT1 and WzzB

420. Long O-antigen consisting of 25 repeat units group O:53 to lipopolysaccharide ligase
   Periplasmic O antigen group O:53 polysaccharide with a very long chain length (100 repeat units) + Core oligosaccharide lipid A => Extracellular lipopolysaccharide group O:53 with a very long O antigen polysaccharide + H+ + Undecaprenyl diphosphate  (periplasm)
   Genes: RfaL

421. Lipopolysaccharide with long O-antigen consisting of 25 repeat units group O:53 lpt translocase via ATP binding cassette
   Extracellular lipopolysaccharide group O:53 with a very long O antigen polysaccharide [periplasm] => Extracellular lipopolysaccharide group O:53 with a very long O antigen polysaccharide [extracellular space]
   Genes: STM3317 and STM3318 and STM3319 and STM4479 and STM4480

422. O-antigen group O:53 polymerase yielding a very long O antigen chain length (100 repeat units)
   100 Periplasmic O antigen group O:53 polysaccharide with a short chain length (15 repeat units) => Periplasmic lipopolysaccharide group O:53 with a short O antigen polysaccharide + 99 Undecaprenyl diphosphate  (periplasm)
   Genes: AFW04837_AT1 and FepE

Subsystem: Lipopolysaccharide biosynthesis